Organism: Salinispora tropica (strain ATCC BAA-916 / DSM 44818 / JCM 13857 / NBRC 105044 / CNB-440)

Member: Pyridoxal 5'-phosphate synthase subunit PdxS, gene pdxS (Strop_1790), UniProt A4X5V3, EC 4.3.3.6
  aldehydo-D-ribose 5-phosphate + D-glyceraldehyde 3-phosphate + L-glutamine = pyridoxal 5'-phosphate + L-glutamate + phosphate + 3 H2O + H(+) [RHEA:31507]
  Evidence for the pathway: by sequence model
Member: Pyridoxal 5'-phosphate synthase subunit PdxT, gene pdxT (Strop_1791), UniProt A4X5V4, EC 4.3.3.6, 3.5.1.2
  aldehydo-D-ribose 5-phosphate + D-glyceraldehyde 3-phosphate + L-glutamine = pyridoxal 5'-phosphate + L-glutamate + phosphate + 3 H2O + H(+) [RHEA:31507]
  L-glutamine + H2O = L-glutamate + NH4(+) [RHEA:15889]
  Evidence for the pathway: by sequence model

Pathway: pyridoxal 5'-phosphate biosynthesis (cofactor biosynthesis) in Salinispora tropica (strain ATCC BAA-916 / DSM 44818 / JCM 13857 / NBRC 105044 / CNB-440).
